Reaction: PMF (MNXM01) [side 1] + verbascose (MNXM7880) [side 1] = PMF (MNXM01) [side 2] + verbascose (MNXM7880) [side 2]
Mass and charge balanced. Transport between compartments.
Compounds:
- PMF (MNXM01; mnx:PMF), H, charge 1, SMILES [H+]
- verbascose (MNXM7880; chebi:28586), C30H52O26, charge 0, SMILES OC[C@H]1O[C@H](OC[C@H]2O[C@H](OC[C@H]3O[C@H](OC[C@H]4O[C@H](O[C@]5(CO)O[C@H](CO)[C@@H](O)[C@@H]5O)[C@H](O)[C@@H](O)[C@@H]4O)[C@H](O)[C@@H](O)[C@H]3O)[C@H](O)[C@@H](O)[C@H]2O)[C@H](O)[C@@H](O)[C@H]1O

The same reaction in each source database:
- ModelSEED: H+ [outside] + Verbascose [outside] = H+ [inside] + Verbascose [inside]

Names: TRANS-RXNAVI-26524.ce.brachyexp.CPD-8065_CPD-8065

Source identifiers: ModelSEED rxn29594
MetaNetX MNXR178880
